PDIA6 (protein disulfide isomerase family A, member 6)
Signalling relations curated in SPIKE. Organism: Homo sapiens.

Interacts with: PRKAB1 (Y2H) [PMID 17145710, 17353931]; MTNR1B (Y2H) [PMID 17145710]; IKBKE (Y2H) [PMID 17145710, 17353931]; TNFRSF14 (Y2H) [PMID 17145710, 17353931]; NME2 (Y2H) [PMID 17145710, 17353931]; TRAF6 (Y2H) [PMID 17145710, 17353931]; MTNR1A (Y2H) [PMID 17145710]; H2AX (IP) [PMID 20000738]